Ligand: seglitide
Type: peptide

Targets:
1. SST2 receptor [Sstr2] (agonist, full agonist; pKi 9.3; rat; PMID 9600011)
2. SST2 receptor [SSTR2] (agonist, full agonist, selective; pKi 8.8-10.3; human; PMID 8769372, 9650799, 10598788, 7988476, 9724791, 9652348)
3. SST2 receptor [Sstr2] (agonist, full agonist; pKi 7.1-9.9; mouse; PMID 9600011)
4. SST3 receptor [SSTR3] (agonist, full agonist; pKi 6.6-7.9; human; PMID 8769372, 9650799, 10598788, 7988476, 9724791)
5. SST3 receptor [Sstr3] (agonist, full agonist; pKi 7.4; rat; PMID 9600011)
6. SST3 receptor [Sstr3] (agonist, full agonist; pIC50 7.9; mouse; PMID 8100350)
7. SST5 receptor [Sstr5] (agonist, full agonist; pKi 6.7-8.5; mouse; PMID 10818261)
8. SST5 receptor [Sstr5] (agonist, full agonist; pKi 7.1; rat; PMID 9600011)
9. SST5 receptor [SSTR5] (agonist, full agonist; pKi 6.6-10.2; human; PMID 8769372, 9650799, 10598788, 9600011, 7988476, 9724791, 9652348)